Corticosterone
Oryzias latipes, Comparative Toxicogenomics Database, MeSH D003345

Corticosterone results in increased expression of mRNA:
- NR3C2 (PMID 25056680)
